rofecoxib
Mus musculus, Comparative Toxicogenomics Database, MeSH C116926

Rofecoxib results in increased expression of mRNA:
- Ccl20, Ccl3, Ccl5 (PMID 17667525)
- Slc2a4 (PMID 16447059)

Rofecoxib results in increased expression of protein:
- Ccl20, Ccl3, Ccl5 (PMID 17667525)
- Slc2a4 (PMID 16447059)

Rofecoxib results in decreased activity of protein:
- Ptgs2 (PMID 11245490)

Interactions in context:
- Dinoprostone inhibits the reaction [rofecoxib results in increased expression of CCL20 mRNA] (PMID 17667525)
- Dinoprostone inhibits the reaction [rofecoxib results in increased expression of CCL20 protein] (PMID 17667525)
- Dinoprostone inhibits the reaction [rofecoxib results in increased expression of CCL3 protein] (PMID 17667525)
- Dinoprostone inhibits the reaction [rofecoxib results in increased expression of CCL5 mRNA] (PMID 17667525)
- Dinoprostone inhibits the reaction [rofecoxib results in increased expression of CCL5 protein] (PMID 17667525)
- rofecoxib inhibits the reaction [Carbon Tetrachloride results in increased expression of CCN2 protein] (PMID 17565644)
- rofecoxib inhibits the reaction [PLA2G4A gene mutant form results in decreased expression of SOD1 protein] (PMID 15816863)
- PTGS2 inhibits the reaction [rofecoxib results in increased uptake of Hexoses] (PMID 16447059)
- SLC2A1 inhibits the reaction [rofecoxib results in increased uptake of Hexoses] (PMID 16447059)
- [rofecoxib results in increased expression of SLC2A4 protein] which results in increased uptake of Hexoses (PMID 16447059)

Effects on cell and tissue processes:
- rofecoxib results in increased apoptotic process, in Lung, Cell Line, Tumor (PMID 12440624)
- rofecoxib results in decreased cell population proliferation, in Lung, Cell Line, Tumor (PMID 12440624)
- rofecoxib results in decreased cell population proliferation, in Colon, Cell Line, Tumor (PMID 17667525)
- [rofecoxib results in decreased cell population proliferation] which results in decreased abundance of Dinoprostone, in Colon, Cell Line, Tumor (PMID 17667525)
